Regulon: PadR regulon
Species: Streptococcus gallolyticus UCN34
Database: RegPrecise 3
Biological process: Phenolic acid stress response
Effector: Ferulic acid; p-Coumaric acid
Regulator family: PadR
Regulator locus tag: GALLO_2107
Regulog: PadR - Streptococcaceae
Regulator type: Transcription factor
Regulation mode: repressor
Size: 2 genes in 1 operons
Method: comparative genomics reconstruction; positions are relative to the first gene's start codon

Regulated operons:
Operon padC-padR
  Site: AAACATTTAAAACTTTGGACGATT at 7 (score 6.4)
  padC (GALLO_2106): Phenolic acid decarboxylase (EC 4.1.1.-)
  padR (GALLO_2107): Phenolic acid stress response transcriptional regulator PadR, PadR family
